MNXR123717: 4alpha-formyl-5alpha-cholesta-8,24-dien-3beta-ol 4-hydroxylase

Reaction: 2 an oxidized b-type cytochrome + 4alpha-carboxyzymosterol + H2O = 2 a reduced b-type cytochrome + O2 + 4alpha-formylzymosterol
Not balanced or not checked.
Compounds:
- an oxidized b-type cytochrome (MNXM726594; metacycM:Cytochromes-B-Oxidized), C34H30FeN4O4*, charge -1, SMILES [*][Fe-]123N4C5=CC6=[N+]1C(=CC1=C(C=C)C(C)=C(C=C7C(C)=C(CCC(=O)[O-])C(=[N+]72)C=C4C(CCC(=O)[O-])=C5C)N13)C(C)=C6C=C
- 4alpha-carboxyzymosterol (MNXM739474; chebi:143575), C28H43O3, charge -1, SMILES CC(C)=CCC[C@@H](C)[C@H]1CC[C@H]2C3=C(CC[C@]12C)[C@@]1(C)CC[C@H](O)[C@@H](C(=O)[O-])[C@@H]1CC3
- H2O (WATER; mnx:WATER), H2O, charge 0, SMILES [H]O[H]
- a reduced b-type cytochrome (MNXM726611; metacycM:Cytochromes-B-Reduced), C34H30FeN4O4*, charge -2, SMILES [*][Fe-2]123N4C5=CC6=[N+]1C(=CC1=C(C=C)C(C)=C(C=C7C(C)=C(CCC(=O)[O-])C(=[N+]72)C=C4C(CCC(=O)[O-])=C5C)N13)C(C)=C6C=C
- O2 (MNXM735438; chebi:15379), O2, charge 0, SMILES O=O
- 4alpha-formylzymosterol (MNXM739479; chebi:146131), C28H44O2, charge 0, SMILES CC(C)=CCC[C@@H](C)[C@H]1CC[C@H]2C3=C(CC[C@]12C)[C@@]1(C)CC[C@H](O)[C@@H](C=O)[C@@H]1CC3

The same reaction in each source database:
- MetaCyc RXN66-317 (4alpha-formyl-5alpha-cholesta-8,24-dien-3beta-ol 4-hydroxylase): 4alpha-formyl-5alpha-cholesta-8,24-dien-3beta-ol + 2 a ferrocytochrome b5 + dioxygen + H+ => 4alpha-carboxy-5alpha-cholesta-8,24-dien-3beta-ol + 2 a ferricytochrome b5 + H2O
